Reaction: Chrysanthemyl diphosphate + H2O <=> Chrysanthemol + Diphosphate
KEGG reaction R13653

Equation:
Chrysanthemyl diphosphate + H2O <=> Chrysanthemol + Diphosphate

Substrate-product pairs:
- Chrysanthemol / Chrysanthemyl diphosphate (RC00017)

Pathways:
- alpha-Linolenic acid metabolism (map00592)
- Biosynthesis of secondary metabolites (map01110)

Enzymes:
- (EC 3.1.7.-)

Orthologs:
- chrysanthemyl/lavandulyl diphosphate synthase / chrysanthemol synthase (CDS, FDS-5, K29095)

Comment:
- chrysanthemol synthase

References:
- Yang T et al. Chrysanthemyl diphosphate synthase operates in planta as a bifunctional enzyme with chrysanthemol synthase activity. J Biol Chem 289:36325-35 (2014) PMID:25378387
